PMID:32878913 mouse
GO-CAM causal activity model. Organism: Mus musculus.

Activities:
1. activity of Rtl1 [direct assay: PMID 32878913]
   part of: skeletal muscle tissue development [PMID 32878913]
2. activity of Rtl1 [direct assay: PMID 32878913]
   part of: placenta development [PMID 32878913]
3. activity of Rtl1 [direct assay: PMID 32878913]
   occurs in: Z disc [PMID 32878913]
4. activity of Rtl1 [mutant phenotype: PMID 32878913]
   part of: skeletal muscle satellite cell proliferation [PMID 32878913]
5. activity of Rtl1 [mutant phenotype: PMID 32878913]
   part of: gene expression [PMID 32878913]
Other statements:
- Rtl1
- molecular_function
- placenta development
- skeletal muscle tissue development

Gene products: Rtl1